MNXR169501: reaction in the MetaNetX namespace

Reaction: AH2 + prostaglandin G1 = A + prostaglandin H1 + H2O
Not balanced or not checked.
Compounds:
- AH2 (MNXM1105763; chebi:17499), H4*, charge 0, SMILES [H][*]([H])([H])[H]
- prostaglandin G1 (MNXM740262; chebi:133084), C20H33O6, charge -1, SMILES CCCCC[C@@H](/C=C/[C@@H]1[C@@H](CCCCCCC(=O)[O-])[C@@H]2C[C@H]1OO2)OO
- A (MNXM35; chebi:13193), H4*, charge 0, SMILES [H][*]([H])([H])[H]
- prostaglandin H1 (MNXM740264; chebi:90793), C20H33O5, charge -1, SMILES CCCCC[C@H](O)/C=C/[C@@H]1[C@@H](CCCCCCC(=O)[O-])[C@@H]2C[C@H]1OO2
- H2O (WATER; mnx:WATER), H2O, charge 0, SMILES [H]O[H]

The same reaction in each source database:
- Rhea 50432: prostaglandin G1 + AH2 = prostaglandin H1 + A + H2O
